MNXR101280: L-lactate reversible transport via sodium symport

Reaction: (S)-lactate (MNXM1371363) [side 1] + 2 Na(+) (MNXM27) [side 1] = (S)-lactate (MNXM1371363) [side 2] + 2 Na(+) (MNXM27) [side 2]
Mass and charge balanced. Transport between compartments.
Compounds:
- (S)-lactate (MNXM1371363; chebi:16651), C3H5O3, charge -1, SMILES C[C@H](O)C(=O)[O-]
- Na(+) (MNXM27; chebi:29101), Na, charge 1, SMILES [Na+]

The same reaction in each source database:
- BiGG L_LACt4r_2 (L-lactate reversible transport via sodium symport): L-Lactate [cytosol] + 2 Sodium [cytosol] = L-Lactate [extracellular] + 2 Sodium [extracellular]
- Rhea 72935: (S)-lactate(out) + 2 Na(+)(out) = (S)-lactate(in) + 2 Na(+)(in)
